L-arginine degradation via ADI pathway in Clostridium botulinum (strain Kyoto / Type A2)

Class: Amino-acid degradation

Sub-pathway: carbamoyl phosphate from L-arginine
Step 2 of 2: Ornithine carbamoyltransferase, gene arcB (CLM_2900), UniProt C1FTE9, EC 2.1.3.3
  carbamoyl phosphate + L-ornithine = L-citrulline + phosphate + H(+) [RHEA:19513]
  Location: Cytoplasm
  Evidence for the pathway: by sequence model
